Data on one enzyme class from the literature (BRENDA)
Reaction: (S)-2-hydroxypropylphosphonate + H2O2 = (1R,2S)-1,2-epoxypropylphosphonate + 2 H2O

Reaction and mechanism:
- (S)-2-hydroxypropylphosphonate + H2O2 = (1R,2S)-1,2-epoxypropylphosphonate + 2 H2O (Tyr105 is a key residue, which plays a role in the activation of dioxygen required for the enzymatic activity of HppE); Streptomyces wedmorensis [Liu 2004]
- (S)-2-hydroxypropylphosphonate + H2O2 = (1R,2S)-1,2-epoxypropylphosphonate + 2 H2O (a straightforward epoxidase mechanism is proposed that depends on the Lewis acid properties of divalent cations and the redox properties of FMN); Streptomyces wedmorensis [McLuskey 2005]
- (S)-2-hydroxypropylphosphonate + H2O2 = (1R,2S)-1,2-epoxypropylphosphonate + 2 H2O (an iron-redox mechanism is proposed in which the active site bound Fe2+ serves as a Lewis acid to activate the 2-OH group of (S)-2-hydroxypropylphosphonic acid, and the epoxide ring is formed by the attack of the 2-OH group at C-1 coupled with the transfer of the C-1 hydrogen as a hydride ion to the bound FMN); Streptomyces wedmorensis [Yan 2006]
- (S)-2-hydroxypropylphosphonate + H2O2 = (1R,2S)-1,2-epoxypropylphosphonate + 2 H2O (electron transfer is presumed to be the predominant rate-limiting step. Proposed mechanism: the reaction likely begins with hydrogen atom abstraction from the C-1 position by an activated oxygen species. The C-1 centered radical intermediate can then cyclize to form fosfomycin and the reduced iron center); Pseudomonas syringae [Munos 2008]

Natural substrates and products:
- (R)-2-hydroxypropylphosphonate + H2O2 -> 2-oxo-propylphosphonic acid + H2O; Streptomyces wedmorensis [Huang 2014]
- (R)-2-hydroxypropylphosphonate + H2O2 -> 2-oxopropylphosphonic acid + H2O; Streptomyces wedmorensis [Milaczewska 2013]
- (R)-2-hydroxypropylphosphonate + NADH + H+ + O2 -> 2-oxopropylphosphonic acid + NAD+ + H2O; Streptomyces wedmorensis [Chang 2013b]
- (R)-2-hydroxypropylphosphonic acid + H2O2 -> 2-oxo-propylphosphonic acid + H2O; Streptomyces wedmorensis [Huang 2012]
- (S)-2-hydroxypropyl-1-phosphonate + H2O2 -> (1R,2S)-1,2-epoxypropylphosphonate + H2O (product: i.e. fosfomycin); Yersinia pseudotuberculosis [Wang 2013]
- (S)-2-hydroxypropylphosphonate + H2O2 -> (1R,2S)-1,2-epoxypropylphosphonate + H2O; Streptomyces wedmorensis [Milaczewska 2013, Huang 2012, Chang 2013a, Huang 2014]
- (S)-2-hydroxypropylphosphonate + H2O2 -> cis-fosfomycin + trans-fosfomycin + 2 H2O; Streptomyces wedmorensis [Zhou 2019]
- (S)-2-hydroxypropylphosphonate + NADH + H+ + O2 -> (1R,2S)-epoxypropylphosphonate + NAD+ + H2O (product: i.e. fosfomycin); Streptomyces wedmorensis [Chang 2013b]
- (S)-2-hydroxypropylphosphonic acid + 2 NADH + O2 -> cis-(1R,2S)-epoxypropylphosphonic acid + 2 H2O + 2 NAD+ (product: i.e. fosfomycin); Streptomyces wedmorensis, Pseudomonas syringae, Streptomyces fradiae [Zhao 2002, Liu 2003, Yan 2006, Yan 2007, Munos 2008, Schweifer 2008, Higgins 2005]

Substrates and products:
- no activity with 2-hydroxyethyl phosphonic acid; Streptomyces fradiae [Schweifer 2008]
- the enzyme also forms 2-oxopropylphosphonic acid from (R)-2-hydroxypropylphosphonic acid, the rate of this reaction is 1.9times faster than the reaction with (S)-2-hydroxypropylphosphonic acid; Pseudomonas syringae [Munos 2008]
- the enzyme also forms 2-oxopropylphosphonic acid from (R)-2-hydroxypropylphosphonic acid. HPP epoxidase is not selective with regard to substrate recognition, but can stereospecifically convert each enantiomer into a unique product with similar efficiency; Streptomyces wedmorensis [Zhao 2002]
- (1-fluoro-3-oxopropan-2-yl)phosphonate + H2O2 -> ?; Streptomyces wedmorensis [Chang 2013a]
- (1-methoxy-3-oxopropan-2-yl)phosphonate + H2O2 -> ?; Streptomyces wedmorensis [Chang 2013a]
- (1-oxobutan-2-yl)phosphonate + H2O2 -> ?; Streptomyces wedmorensis [Chang 2013a]
- (1-oxopropan-2-yl)phosphonate + H2O2 -> ?; Streptomyces wedmorensis [Chang 2013a]
- (2-cyclopropyl-2-oxoethyl)phosphonate + H2O2 -> ?; Streptomyces wedmorensis [Huang 2012, Huang 2014]
- (2-methyl-1-oxopropan-2-yl)phosphonate + H2O2 -> ?; Streptomyces wedmorensis [Chang 2013a]
- (2-methylpropanoyl)phosphonate + H2O2 -> ?; Streptomyces wedmorensis [Chang 2013a]
- (2-oxoethyl)phosphonate + H2O2 -> ?; Streptomyces wedmorensis [Chang 2013a]
- (3,3,3-trifluoro-1-hydroxypropyl)phosphonic acid + H2O2 -> ?; Streptomyces wedmorensis [Chang 2013a]
- (3-cyclopropyloxiran-2-yl)phosphonate + H2O2 -> ?; Streptomyces wedmorensis [Huang 2012]
- (R)-2-hydroxypropylphosphonate + H2O2 -> ?; Streptomyces wedmorensis [Chang 2013a]
- (S)-2-hydroxybutylphosphonic acid + 2 NADH + O2 -> cis-(1R,2S)-epoxybutylphosphonic acid + 2 H2O + 2 NAD+; Streptomyces fradiae [Schweifer 2008]
- (S)-2-hydroxypropylphosphonic acid + 2 NADH + O2 -> cis-(1R,2S)-epoxypropylphosphonic acid + 2 H2O + 2 NAD+ (bidentate mode of substrate binding to the active site iron in the solution state is established. The binding of the hydroxyl group of the substrates determines the site of oxidation. Use of (R)-2-hydroxypropylphosphonic acid yields the 2-keto-adduct rather than the epoxide; product: i.e. fosfomycin); Streptomyces wedmorensis [Yan 2007]
- (S)-2-hydroxypropylphosphonic acid + 2 NADH + O2 -> cis-(1R,2S)-epoxypropylphosphonic acid + 2 H2O + 2 NAD+ (if either iron, FMN, or NADH is omitted from the reaction mixture, no product formation is detected; product: i.e. fosfomycin); Pseudomonas syringae [Munos 2008]
- (S)-2-hydroxypropylphosphonic acid + 2 NADH + O2 -> cis-(1R,2S)-epoxypropylphosphonic acid + 2 H2O + 2 NAD+ (product: i.e. fosfomycin); Streptomyces wedmorensis [Cameron 2005, Yan 2005, Liu 2001]
- [(1R)-1-hydroxy-2-methylpropyl]phosphonate + H2O2 -> ?; Streptomyces wedmorensis [Chang 2013a]
- [(1R)-1-hydroxy-3-methoxypropyl]phosphonate + H2O2 -> ?; Streptomyces wedmorensis [Chang 2013a]
- [(1R)-1-hydroxybutyl]phosphonate + H2O2 -> ?; Streptomyces wedmorensis [Chang 2013a]
- [(1R)-1-hydroxyethyl]phosphonate + H2O2 -> ?; Streptomyces wedmorensis [Chang 2013a]
- [(1R)-3,3,3-trifluoro-1-hydroxypropyl]phosphonate + H2O2 -> ?; Streptomyces wedmorensis [Chang 2013a]
- [(1R)-3-fluoro-1-hydroxypropyl]phosphonate + H2O2 -> ?; Streptomyces wedmorensis [Chang 2013a]
- [(1S)-1-hydroxy-2-methylpropyl]phosphonate + H2O2 -> ?; Streptomyces wedmorensis [Chang 2013a]
- [(2R)-2-cyclopropyl-2-hydroxyethyl]phosphonate + H2O2 -> ?; Streptomyces wedmorensis [Huang 2012, Huang 2014]
- [(2R)-2-hydroxy-2-[(1R)-2-methylidenecyclopropyl]ethyl]phosphonate + H2O2 -> ?; Streptomyces wedmorensis [Huang 2014]
- [(2R)-2-hydroxy-2-[(1S)-2-methylidenecyclopropyl]ethyl]phosphonate + H2O2 -> ?; Streptomyces wedmorensis [Huang 2014]
- [(2R)-3-cyclopropyloxiran-2-yl]phosphonate + H2O2 -> ?; Streptomyces wedmorensis [Huang 2014]
- [(2R,3S)-3-[(1R)-2-methylidenecyclopropyl]oxiran-2-yl]phosphonate + H2O2 -> ?; Streptomyces wedmorensis [Huang 2014]
- [(2R,3S)-3-[(1S)-2-methylidenecyclopropyl]oxiran-2-yl]phosphonate + H2O2 -> ?; Streptomyces wedmorensis [Huang 2014]
- [(2S)-2-cyclopropyl-2-hydroxyethyl]phosphonate + H2O2 -> ?; Streptomyces wedmorensis [Huang 2012, Huang 2014]
- [(2S)-2-hydroxy-2-(2-methylidenecyclopropyl)ethyl]phosphonate + H2O2 -> ?; Streptomyces wedmorensis [Huang 2012]
- [(2S)-2-hydroxy-2-[(1R)-2-methylidenecyclopropyl]ethyl]phosphonic acid + H2O2 -> ?; Streptomyces wedmorensis [Huang 2014]
- [2-[(1S)-2-methylidenecyclopropyl]-2-oxoethyl]phosphonate + H2O2 -> ?; Streptomyces wedmorensis [Huang 2014]
- [3-(2-methylidenecyclopropyl)oxiran-2-yl]phosphonate + H2O2 -> ?; Streptomyces wedmorensis [Huang 2012]

Cofactors:
- FAD (FMN and FAD greatly enhance production of fosfomycin. The flavin coenzyme is unlikely an integral part of the epoxidase); Streptomyces wedmorensis [Liu 2001]
- FAD (FMN or FAD increase level of fosfomycin production. The effect of FMN is slightly better than that of FAD. The flavin coenzyme is not likely to be an integral part of the epoxidase itself, but it may serve as a surrogate for the putative electron mediator in the in vitro assay); Streptomyces wedmorensis [Liu 2003]
- FMN; Streptomyces wedmorensis [Yan 2005, Milaczewska 2013]
- FMN (FMN and FAD greatly enhance production of fosfomycin. The flavin coenzyme is unlikely an integral part of the epoxidase); Streptomyces wedmorensis [Liu 2001]
- FMN (FMN is an artificial electron mediator for the in vitro HppE activity. It accepts a hydride from NADH and then passes electrons on to reduce the iron center of HppE. Several non-flavin electron mediators can replace FMN); Streptomyces wedmorensis [Yan 2006]
- FMN (FMN or FAD increase level of fosfomycin production. The effect of FMN is slightly better than that of FAD. The flavin coenzyme is not likely to be an integral part of the epoxidase itself, but it may serve as a surrogate for the putative electron mediator in the in vitro assay); Streptomyces wedmorensis [Liu 2003]
- FMN (a straightforward epoxidase mechanism is proposed that depends on the Lewis acid properties of divalent cations and the redox properties of FMN); Streptomyces wedmorensis [McLuskey 2005]
- FMN (if either iron, FMN, or NADH is omitted from the reaction mixture, no product formation is detected. Due to the fact that the reduction of iron requires single electron transfer and NADH is an obligate two-electron donor, FMN is required to mediate the transfer of reducing equivalents from NADH to the active site iron); Pseudomonas syringae [Munos 2008]
- heme; Streptomyces wedmorensis [Zhou 2019]
- NAD(P)H; Streptomyces wedmorensis [Milaczewska 2013]
- NADH; Streptomyces wedmorensis [Yan 2005, Yan 2006, Chang 2013b]
- NADH (NADH is a necessary component for (S)-2-hydroxypropylphosphonic acid epoxidation and the overall catalysis is a four-electron redox reaction); Streptomyces wedmorensis [Liu 2003]
- NADH (NADH is essential for catalysis); Pseudomonas syringae [Munos 2008]

Metals and ions:
- Fe2+ (Fe2+ is the only metal ion that is effective to reconstitute HppE activity. Zn2+ cannot replace Fe2+ in the HppE reaction); Streptomyces wedmorensis [Yan 2006]
- Fe2+ (required); Streptomyces wedmorensis [Milaczewska 2013]
- Fe2+ (the recombinant enzyme is active, when reconstituted with Zn2+ or Fe2+); Streptomyces wedmorensis [McLuskey 2005]
- Iron (O2 binds to the iron, and substrates bind in a single orientation that strongly perturbs the iron environment. Both functional groups of (S)-2-hydroxypropylphosphonic acid bind to Fe(II) ion at the same time as NO, suggesting that the chelated substrate binding mode dominates in solution. The Fe(II)-substrate chelate structure is important to active fosfomycin formation. This fixed orientation may align the substrate next to the iron-bound activated oxygen species thought to mediate hydrogen atom abstraction from the nearest substrate carbon); Streptomyces wedmorensis [Yan 2007]
- Iron (a mononuclear iron enzyme); Streptomyces wedmorensis [Huang 2012]
- Iron (a mononuclear non-heme iron enzyme); Streptomyces wedmorensis [Huang 2014]
- Iron (a mononuclear non-heme iron-dependent enzyme); Streptomyces wedmorensis [Chang 2013b]
- Iron (a non-heme iron enzyme); Streptomyces wedmorensis [Chang 2013a]
- Iron (a non-heme-iron peroxidase); Yersinia pseudotuberculosis [Wang 2013]
- Iron (iron-dependent enzyme, one iron per monomer); Streptomyces wedmorensis [Liu 2001]
- Iron (mononuclear ioron); Streptomyces wedmorensis [Higgins 2005]
- Iron (mononuclear non-heme iron enzyme. Substrate binds near, and perhaps to, the active site Fe2+ and in doing so organizes the center so that effectively one species is present); Streptomyces wedmorensis [Liu 2003]
- Iron (mononuclear non-heme iron-containing enzyme. Contains about one iron per monomer. Substrate and NO can bind to the ferrous center of the reduced HppE enzyme to form a stable complex); Pseudomonas syringae [Munos 2008]
- Iron (mononuclear non-heme iron-dependent enzyme); Streptomyces wedmorensis [Zhao 2002]
- Iron (non-heme iron-dependent enzyme); Streptomyces wedmorensis [Yan 2005]
- Zn2+ (the recombinant enzyme is active, when reconstituted with Zn2+ or Fe2+); Streptomyces wedmorensis [McLuskey 2005]

Inhibitors (-):
- [(2R)-2-hydroxy-2-(2-methylidenecyclopropyl)ethyl]phosphonate; Streptomyces wedmorensis [Huang 2012]
- [(2R)-2-hydroxy-2-[(1S)-2-methylidenecyclopropyl]ethyl]phosphonate (highly effective inhibitor); Streptomyces wedmorensis [Huang 2014]
- [(2S)-1,1-difluoro-2-hydroxypropyl]phosphonic acid (tight binding inhibitor); Streptomyces wedmorensis [Zhao 2002]
- EDTA (10 mM, complete inactivation); Streptomyces wedmorensis [Liu 2003]
- EDTA (5 mM, abolishes activity); Pseudomonas syringae [Munos 2008]

kcat:
- 0.0028 s-1 for (S)-2-hydroxypropylphosphonic acid (pH 7.5); Pseudomonas syringae [Munos 2008]

Post-translational modification:
- side-chain modification (DOPA formation, probably at Tyr105, is a self-hydroxylation reaction); Streptomyces wedmorensis [Liu 2004]
- side-chain modification (posttranslationally modified by the hydroxylation of Tyr95); Pseudomonas syringae [Munos 2008]

Variants:
- E142A (complete loss of enzymatic activity in vivo and in vitro, 2.1% of the active site iron as compared to wild-type enzyme, no self-hydroxylation at Tyr105); Streptomyces wedmorensis [Yan 2005]
- F182A (the variant favors trans-fosfomycin production from (S)-2-hydroxypropylphosphonate); Streptomyces wedmorensis [Zhou 2019]
- H138A (inactive in vivo, but in vitro it retains 27% of the active site iron and nearly 20% of the wild-type activity, limited self-hydroxylation (at Tyr105)); Streptomyces wedmorensis [Yan 2005]
- H180A (complete loss of enzymatic activity in vivo and in vitro, 5.8% of the active site iron as compared to wild-type enzyme, no self-hydroxylation at Tyr105); Streptomyces wedmorensis [Yan 2005]
- Y102F (mutant maintains 60% of the activity of the wild-type enzyme); Streptomyces wedmorensis [Liu 2004]
- Y103F (mutant maintains 60% of the activity of the wild-type enzyme); Streptomyces wedmorensis [Liu 2004]
- Y105F (mutant enzyme is inactive); Streptomyces wedmorensis [Liu 2004]

Subunits:
- dimer (2 * 26000, SDS-PAGE); Pseudomonas syringae [Kuzuyama 1999]
- homotetramer (4 * 21400, crystalligraphic data); Streptomyces wedmorensis [Cameron 2005]
- tetramer (4 * 21000, SDS-PAGE); Streptomyces wedmorensis [Liu 2003]
- tetramer (4 * 21210, calculated from sequence); Streptomyces wedmorensis [Liu 2003, Liu 2001]
- trimer (3 * 21000, SDS-PAGE); Pseudomonas syringae [Munos 2008]
- trimer (3 * 21315, calculated from sequence); Pseudomonas syringae [Munos 2008]
- x * 21400; Streptomyces wedmorensis [Hidaka 1995]

Molecular weight:
- 21000 Da (3 * 21000, SDS-PAGE); Pseudomonas syringae [Munos 2008]
- 21000 Da (4 * 21000, SDS-PAGE); Streptomyces wedmorensis [Liu 2003]
- 21210 Da (4 * 21210, calculated from sequence); Streptomyces wedmorensis [Liu 2003, Liu 2001]
- 21315 Da (3 * 21315, calculated from sequence); Pseudomonas syringae [Munos 2008]
- 21400 Da (4 * 21400, crystalligraphic data); Streptomyces wedmorensis [Cameron 2005]
- 21400 x * 21400; Streptomyces wedmorensis [Hidaka 1995]
- 26000 Da (2 * 26000, SDS-PAGE); Pseudomonas syringae [Kuzuyama 1999]
- 68000 Da (gel filtration); Pseudomonas syringae [Kuzuyama 1999]
- 73000 Da (gel filtration); Pseudomonas syringae [Munos 2008]
- 89000 Da (gel filtration); Streptomyces wedmorensis [Liu 2003, Liu 2001]

pH optimum:
- 7.5 (assay at); Pseudomonas syringae [Munos 2008]

Crystal structure:
- crystal structures of holoenzyme and the complex with fosfomycin are determined and reveal a two-domain combination and Zn2+ in the active site; Streptomyces wedmorensis [McLuskey 2005]
- hanging drop vapour diffusion method, six X-ray structures of this enzyme: the apoenzyme at 2.0 A resolution, a native Fe2+-bound form at 2.4 A resolution; a tris(hydroxymethyl)aminomethane-Co2+-enzyme complex structure at 1.8 A resolution, a substrate-Co2+-enzyme complex structure at 2.5 A resolution; and two substrate-Fe2+-enzyme complexes at 2.1 and 2.3 A resolution; Streptomyces wedmorensis [Higgins 2005]
- vapour diffusion method. The hexagonal form displays symmetry consistent with space group P6(1/5)22 and unit-cell parameters a = 86.44, c = 221.56 A, gamma = 120°; Streptomyces wedmorensis [Cameron 2005]

Cloning:
- expression in Escherichi coli; Pseudomonas syringae [Kuzuyama 1999]
- expression in Escherichia coli; Streptomyces wedmorensis, Pseudomonas syringae [Yan 2005, Munos 2008]
- expression in Escherichia coli BL21(DE3); Streptomyces wedmorensis [Liu 2003]

Purification:
- recombinant enzyme; Pseudomonas syringae [Kuzuyama 1999]

Application:
- medicine (fosfomycin is a clinically useful antibiotic for the treatment of limb-threatening diabetic foot infections and lower urinary tract infections. It is effective against ciprofloxacin-resistant Escherichia coli, as well as methicillin-resistant and vancomycin-resistant strains of Staphylococcus aureus. The antimicrobial activity of fosfomycin is due to the inactivation of UDP-GlcNAc-3-O-enolpyruvyltransferase, which catalyzes the first committed step in the biosynthesis of peptidoglycan, the main component of the bacterial cell wall); Pseudomonas syringae [Munos 2008]
- medicine (fosfomycin is a clinically utilized antibiotic of low toxicity, blocking bacterial cell wall biosynthesis by acting as an analogue of phosphoenolpyruvate); Streptomyces fradiae [Schweifer 2008]

Enzyme: EC 1.11.1.23: (S)-2-hydroxypropylphosphonic acid epoxidase.
Class: Oxidoreductases > Acting on a peroxide as acceptor > Peroxidases
Synonyms: (S)-2-HPP epoxidase, (S)-2-hydroxypropylphosphonate epoxidase, (S)-2-hydroxypropylphosphonic acid epoxidase, (S-HPP) epoxidase, 2-hydroxypropylphosphonic acid epoxidase, EC 1.14.19.7, fom4, fosfomycin-producing epoxidase, HPP epoxidase, HppE, Ps-HppE
KEGG pathways: Biosynthesis of secondary metabolites
MetaCyc pathways: fosfomycin biosynthesis
Protein:
- Penicillium decumbens, Pseudomonas syringae, Streptomyces wedmorensis, Yersinia pseudotuberculosis [Watanabe 1999, Munos 2008, Chang 2013b, Huang 2014, Wang 2013]
- fom4 (D2SNF6); Streptomyces fradiae [Schweifer 2008]
- hppE (Q56185); Streptomyces wedmorensis, Streptomyces wedmorensis 144-91 [Cameron 2005, Zhao 2002, Yan 2005, Liu 2003, Yan 2006, Yan 2007, Liu 2001, Liu 2004, Hidaka 1995, Higgins 2005, McLuskey 2005, Milaczewska 2013, Huang 2012, Chang 2013a, Zhou 2019]
- hppE (Q9JN69) (PB-5123); Pseudomonas syringae, Pseudomonas syringae PB-5123 [Kuzuyama 1999]
Names used:
- (S)-2-HPP epoxidase; Streptomyces wedmorensis [Chang 2013a]
- (S)-2-hydroxypropylphosphonate epoxidase; Streptomyces wedmorensis [Zhou 2019]
- (S)-2-hydroxypropylphosphonic acid epoxidase; Streptomyces wedmorensis [Milaczewska 2013]
- (S-HPP) epoxidase; Yersinia pseudotuberculosis [Wang 2013]
- 2-hydroxypropylphosphonic acid epoxidase; Pseudomonas syringae [Kuzuyama 1999]
- fom4; Streptomyces wedmorensis [Yan 2005, Yan 2007]
- fosfomycin-producing epoxidase; Yersinia pseudotuberculosis [Wang 2013]
- HPP epoxidase; Streptomyces wedmorensis, Pseudomonas syringae [Zhao 2002, Munos 2008]
- HppE; Streptomyces wedmorensis, Pseudomonas syringae, Yersinia pseudotuberculosis [Yan 2006, Yan 2007, Munos 2008, Higgins 2005, McLuskey 2005, Milaczewska 2013, Huang 2012, Chang 2013a, Chang 2013b, Huang 2014, Wang 2013, Zhou 2019]
- Ps-HppE; Pseudomonas syringae [Munos 2008]

References:
[Cameron 2005] Cameron, S.; McLuskey, K.; Chamberlayne, R.; Hallyburton, I.; Hunter, W.N. Initiating a crystallographic analysis of recombinant (S)-2-hydroxypropylphosphonic acid epoxidase from Streptomyces wedmorensis (2005), Acta Crystallogr. Sect. F, 61, 534-536.
[Zhao 2002] Zhao, Z.; Liu, P.; Murakami, K.; Kuzuyama, T.; Seto, H.; Liu, H.W. Mechanistic studies of HPP epoxidase: configuration of the substrate governs its enzymatic fate (2002), Angew. Chem. Int. Ed. Engl., 41, 4529-4532.
[Watanabe 1999] Watanabe, M.; Sumida, N.; Murakami, S.; Anzai, H.; Thompson, C.J.; Tateno, Y.; Murakami, T. A phosphonate-induced gene which promotes Penicillium-mediated bioconversion of cis-propenylphosphonic acid to fosfomycin (1999), Appl. Environ. Microbiol., 65, 1036-1044.
[Yan 2005] Yan, F.; Li, T.; Lipscomb, J.D.; Liu, A.; Liu, H.W. Site-directed mutagenesis and spectroscopic studies of the iron-binding site of (S)-2-hydroxypropylphosphonic acid epoxidase (2005), Arch. Biochem. Biophys., 442, 82-91.
[Liu 2003] Liu, P.; Liu, A.; Yan, F.; Wolfe, M.D.; Lipscomb, J.D.; Liu, H.W. Biochemical and spectroscopic studies on (S)-2-hydroxypropylphosphonic acid epoxidase: a novel mononuclear non-heme iron enzyme (2003), Biochemistry, 42, 11577-11586.
[Yan 2006] Yan, F.; Munos, J.W.; Liu, P.; Liu, H.W. Biosynthesis of fosfomycin, re-examination and re-confirmation of a unique Fe(II)- and NAD(P)H-dependent epoxidation reaction (2006), Biochemistry, 45, 11473-11481.
[Yan 2007] Yan, F.; Moon, S.J.; Liu, P.; Zhao, Z.; Lipscomb, J.D.; Liu, A.; Liu, H.W. Determination of the substrate binding mode to the active site iron of (S)-2-hydroxypropylphosphonic acid epoxidase using 17O-enriched substrates and substrate analogues (2007), Biochemistry, 46, 12628-12638.
[Munos 2008] Munos, J.W.; Moon, S.J.; Mansoorabadi, S.O.; Chang, W.; Hong, L.; Yan, F.; Liu, A.; Liu, H.W. Purification and characterization of the epoxidase catalyzing the formation of fosfomycin from Pseudomonas syringae (2008), Biochemistry, 47, 8726-8735.
[Schweifer 2008] Schweifer, A.; Hammerschmidt, F. On the conversion of structural analogues of (S)-2-hydroxypropylphosphonic acid to epoxides by the final enzyme of fosfomycin biosynthesis in S. fradiae (2008), Bioorg. Med. Chem. Lett., 18, 3056-3059.
[Kuzuyama 1999] Kuzuyama, T.; Seki, T.; Kobayashi, S.; Hidaka, T.; Seto, H. Cloning and expression in Escherichia coli of 2-hydroxypropylphosphonic acid epoxidase from the fosfomycin-producing organism, Pseudomonas syringae PB-5123 (1999), Biosci. Biotechnol. Biochem., 63, 2222-2224.
[Liu 2001] Liu, P.; Murakami, K.; Seki, T.; He, X.; Yeung, S.M.; Kuzuyama, T.; Seto, H.; Liu, H. Protein purification and function assignment of the epoxidase catalyzing the formation of fosfomycin (2001), J. Am. Chem. Soc., 123, 4619-4620.
[Liu 2004] Liu, P.; Mehn, M.P.; Yan, F.; Zhao, Z.; Que, L. Jr.; Liu, H.W. Oxygenase activity in the self-hydroxylation of (S)-2-hydroxypropylphosphonic acid epoxidase involved in fosfomycin biosynthesis (2004), J. Am. Chem. Soc., 126, 10306-10312.
[Hidaka 1995] Hidaka, T.; Goda, M.; Kuzuyama, T.; Takei, N.; Hidaka, M.; Seto, H. Cloning and nucleotide sequence of fosfomycin biosynthetic genes of Streptomyces wedmorensis (1995), Mol. Gen. Genet., 249, 274-280.
[Higgins 2005] Higgins, L.J.; Yan, F.; Liu, P.; Liu, H.W.; Drennan, C.L. Structural insight into antibiotic fosfomycin biosynthesis by a mononuclear iron enzyme (2005), Nature, 437, 838-844.
[McLuskey 2005] McLuskey, K.; Cameron, S.; Hammerschmidt, F.; Hunter, W.N. Structure and reactivity of hydroxypropylphosphonic acid epoxidase in fosfomycin biosynthesis by a cation- and flavin-dependent mechanism (2005), Proc. Natl. Acad. Sci. USA, 102, 14221-14226.
[Milaczewska 2013] Milaczewska, A.; Broclawik, E.; Borowski, T. On the catalytic mechanism of (S)-2-hydroxypropylphosphonic acid epoxidase (HppE): a hybrid DFT study (2013), Chemistry, 19, 771-781.
[Huang 2012] Huang, H.; Chang, W.C.; Pai, P.J.; Romo, A.; Mansoorabadi, S.O.; Russell, D.H.; Liu, H.W. Evidence for radical-mediated catalysis by HppE: a study using cyclopropyl and methylenecyclopropyl substrate analogues (2012), J. Am. Chem. Soc., 134, 16171-16174.
[Chang 2013a] Chang, W.C.; Mansoorabadi, S.O.; Liu, H.W. Reaction of HppE with substrate analogues: evidence for carbon-phosphorus bond cleavage by a carbocation rearrangement (2013), J. Am. Chem. Soc., 135, 8153-8156.
[Chang 2013b] Chang, W.C.; Dey, M.; Liu, P.; Mansoorabadi, S.O.; Moon, S.J.; Zhao, Z.K.; Drennan, C.L.; Liu, H.W. Mechanistic studies of an unprecedented enzyme-catalysed 1,2-phosphono-migration reaction (2013), Nature, 496, 114-118.
[Huang 2014] Huang, H.; Chang, W.C.; Lin, G.M.; Romo, A.; Pai, P.J.; Russell, W.K.; Russell, D.H.; Liu, H.W. Mechanistic consequences of chiral radical clock probes: analysis of the mononuclear non-heme iron enzyme HppE with 2-hydroxy-3-methylenecyclopropyl radical clock substrates (2014), J. Am. Chem. Soc., 136, 2944-2947.
[Wang 2013] Wang, C.; Chang, W.C.; Guo, Y.; Huang, H.; Peck, S.C.; Pandelia, M.E.; Lin, G.M.; Liu, H.W.; Krebs, C.; Bollinger, J.M. Evidence that the fosfomycin-producing epoxidase, HppE, is a non-heme-iron peroxidase (2013), Science, 342, 991-995.
[Zhou 2019] Zhou, S.; Pan, J.; Davis, K.M.; Schaperdoth, I.; Wang, B.; Boal, A.K.; Krebs, C.; Bollinger, J.M. Steric enforcement of cis-epoxide formation in the radical C-O-coupling reaction by which (S)-2-hydroxypropylphosphonate epoxidase (HppE) produces fosfomycin (2019), J. Am. Chem. Soc., 141, 20397-20406 .